Complex: Collagen type XXV trimer
Organism: Mus musculus
Complex Portal accession: CPX-3006
Also called: Type XXV collagen
Assembly: Homotrimer

Type II orientated transmembrane collagen. Inhibits fibrillization of beta amyloid peptide during the elongation phase. Has also been shown to assemble amyloid fibrils into protease-resistant aggregates. Binds heparin.

Properties: Triple-helices consisting of about 1000 amino acids per chain forming a coiled coil structure. Each polypeptide forms a left-handed helix in which every third residue, glycine, comes into the centre of the superhelix.

Gene Ontology: collagen type XXV trimer (GO:1990327); heparin binding (GO:0008201); beta-amyloid binding (GO:0001540); extracellular matrix structural constituent (GO:0005201)

Components:
- Col25a1 (UniProt B2RQR7), 3 copies

Evidence: biological system reconstruction evidence based on inference from background scientific knowledge used in manual assertion (ECO:0005547)
References: PMID 1916105, PMID 17876790